# ptsG

Organism: Escherichia coli K-12 MG1655
Source: RegulonDB 14.5
Location: 1157869-1159302, forward strand
Promoter sequences: the transcription start is the capital letter

Genes in order:
1. ptsG (b1101): glucose-specific PTS enzyme IIBC component

Transcription units:
- ptsG, from promoter ptsGp1, start -103 from ptsG, sequence ctgaagttgaaacgtgatagccgtcaaacaaattggcactgaattattttactctgtgtaAtaaataaagggcgcttagat; activated by Fis, CRP-cyclic-AMP, SoxS; repressed by ArcA-phosphorylated, Fis, Mlc, SgrS. Weak evidence, PMID 9767573, 15988767, 21272324, 11340070, 11432845, 18402772, 23274360, 15522088.
- ptsG, from promoter ptsGp2 (sigma70), start -243 from ptsG, sequence atccgttgaatgagtttttttaaagctcgtaattaatggctaaaacgagtaaagttcaccGccgaaaattgggcggtgaat; repressed by Fis, Mlc, SgrS. Weak evidence, PMID 9767573, 15988767, 21272324, 11340070, 11432845, 18402772, 23274360, 15522088.
